Drug: Oxyphenisatin acetate (USAN)
KEGG drug D05320
Also called: Isocrin (TN)

[Properties]
* Formula: C24H19NO5
* Exact mass: 401.1263
* Mol weight: 401.41

[Efficacy]
* Laxative

[Class]
* Gastrointestinal agent
* DG01770  Laxative

[Classification]
* Anatomical Therapeutic Chemical (ATC) classification > A ALIMENTARY TRACT AND METABOLISM > A06 DRUGS FOR CONSTIPATION > A06A DRUGS FOR CONSTIPATION > A06AB Contact laxatives > A06AB01 Oxyphenisatine
* Drug groups > Gastrointestinal agent > DG01770  Laxative > DG00068  Oxyphenisatine

[Comment]
* ATC code: A06AB01
* Chemical structure group: DG00068

[Cross-references]
* CAS: 115-33-3
* PubChem: 47207015
* LigandBox: D05320
* NIKKAJI: J5.138A
